hsa-miR-4766-3p
Homo sapiens, DIANA-TarBase

Experimentally supported targets (32):
GAN, BLTP2, RASA1, LUC7L, UTP14C, GNA13, PARD6B, CPEB2, RBBP7, ST13, MOXD1, ZNF10, TBCEL, ERO1A, RFX7, DPAGT1, HINT1, PPM1A, SRCAP, PSAP, TAF5, HLA-B, CNOT8, MBNL1, C5orf24,
POU2F1, FAM120AOS, DHX15, STAT3, HEATR1, FAM91A1, MMADHC
